Reaction: 4-o-Methoxyphenyl-beta-D-xylopyranoside + H2O = beta-D-xylose + guaiacol
Not balanced or not checked.
Compounds:
- 4-o-Methoxyphenyl-beta-D-xylopyranoside (MNXM166464; sabiorkM:26794)
- H2O (WATER; mnx:WATER), H2O, charge 0, SMILES [H]O[H]
- beta-D-xylose (MNXM5071; chebi:28161), C5H10O5, charge 0, SMILES O[C@@H]1[C@@H](O)[C@H](O)OC[C@H]1O
- guaiacol (MNXM731226; chebi:28591), C7H8O2, charge 0, SMILES COC1=CC=CC=C1O

The same reaction in each source database:
- SABIO-RK: H2O + 4-o-Methoxyphenyl-beta-D-xylopyranoside = beta-D-Xylose + 4-o-Methoxyphenol

Names: xylan 1,4-beta-xylosidase
EC numbers: 3.2.1.37 (xylan 1,4-beta-xylosidase)
Source identifiers: SABIO-RK 11648
MetaNetX MNXR130678
